EC 1.3.1.108: caffeoyl-CoA reductase (BRENDA)
Reaction: 3-(3,4-dihydroxyphenyl)propanoyl-CoA + 2 NAD+ + 2 reduced ferredoxin [iron-sulfur] cluster = (2E)-3-(3,4-dihydroxyphenyl)prop-2-enoyl-CoA + 2 NADH + 2 oxidized ferredoxin [iron-sulfur] cluster
Class: Oxidoreductases > Acting on the CH-CH group of donors > With NAD+ or NADP+ as acceptor
Synonyms: caffeoyl-CoA reductase-Etf complex, electron-bifurcating caffeoyl-CoA reductase, hydrocaffeoyl-CoA:NAD+, ferredoxin oxidoreductase

Bertsch, J.; Parthasarathy, A.; Buckel, W.; Müller, V. An electron-bifurcating caffeyl-CoA reductase (2013), J. Biol. Chem., 288, 11304-11311.
Organisms: Acetobacterium woodii, Acetobacterium woodii DAM 1030
Protein: carC (H6LGM6), carD (H6LGM7), carE (H6LGM8) (H6LGM6: caffeoyl-CoA reductase CarC, H6LGM7: electron transfer flavoprotein beta subunit CarD, H6LGM8: electron transfer flavoprotein alpha subunit CarE) [Acetobacterium woodii, Acetobacterium woodii DAM 1030]
Natural substrates and products: (2E)-3-(3,4-dihydroxyphenyl)prop-2-enoyl-CoA + 2 NADH + 2 oxidized ferredoxin iron-sulfur cluster -> 3-(3,4-dihydroxyphenyl)propanoyl-CoA + 2 NAD+ + 2 reduced ferredoxin iron-sulfur cluster (the caffeoyl-CoA reductase-Etf complex of Acetobacterium woodii uses the mechanism of flavin-dependent electron bifurcation to drive the endergonic ferredoxin reduction with NADH as reductant by coupling it to the exergonic NADH-dependent reduction of caffeoyl-CoA) [Acetobacterium woodii, Acetobacterium woodii DAM 1030]
Substrates and products: (2E)-3-(3,4-dihydroxyphenyl)prop-2-enoyl-CoA + 2 NADH + 2 oxidized ferredoxin iron-sulfur cluster -> 3-(3,4-dihydroxyphenyl)propanoyl-CoA + 2 NAD+ + 2 reduced ferredoxin iron-sulfur cluster (the caffeyl-CoA reductase-Etf complex of Acetobacterium woodii uses the mechanism of flavin-dependent electron bifurcation to drive the endergonic ferredoxin reduction with NADH as reductant by coupling it to the exergonic NADH-dependent reduction of caffeoyl-CoA. Reduction of caffeoyl-CoA is also catalyzed in absence of ferredoxin) [Acetobacterium woodii, Acetobacterium woodii DAM 1030]; 4-coumaroyl-CoA + 2 NADH + 2 oxidized ferredoxin iron-sulfur cluster -> ? + 2 NAD+ + 2 reduced ferredoxin iron-sulfur cluster [Acetobacterium woodii, Acetobacterium woodii DAM 1030]; feruloyl-CoA + 2 NADH + 2 oxidized ferredoxin iron-sulfur cluster -> ? + 2 NAD+ + 2 reduced ferredoxin iron-sulfur cluster [Acetobacterium woodii, Acetobacterium woodii DAM 1030]
Cofactors: FAD (the enzyme contains 4 mol of FAD per of enzyme. The CarCDE complex requires FAD for catalytic activity. No activity can be detected when FAD or FMN (0.25 mM) are used alone as electron acceptor, but together with caffeyl-CoA, they are completely reduced with NADH as reductant. Caffeyl-CoA reduction is stimulated by 26- and 12fold with FAD and FMN, respectively. The Km value for both FAD and FMN is 0.1 mM. Thus, caffeyl-CoA and flavins are reduced simultaneously) [Acetobacterium woodii]; FMN (no activity can be detected when FAD or FMN (0.25 mM) are used alone as electron acceptor, but together with caffeyl-CoA, they are completely reduced with NADH as reductant. Caffeyl-CoA reduction is stimulated by 26- and 12-fold with FAD and FMN, respectively. The Km value for both FAD and FMN is 0.1 mM. Thus, caffeyl-CoA and flavins are reduced simultaneously) [Acetobacterium woodii]; [4Fe-4S]-center (the enzyme contains 2 [4Fe-4S] clusters. It contains 9 mol of iron, and 9 mol of acid-labile sulfur per mol of enzyme) [Acetobacterium woodii]
Function: metabolism (the enzyme is involved in caffeate respiration) [Acetobacterium woodii]
Subunits: homotrimer (1 * 42500 (electron transfer flavoprotein alpha subunit CarE) + 1 * 41400 (caffeoyl-CoA reductase CarC) + 1 * 28200 (electron transfer flavoprotein beta subunit CarD), SDS-PAGE) [Acetobacterium woodii]
Molecular weight: 28200 Da (1 * 42500 (electron transfer flavoprotein alpha subunit CarE) + 1 * 41400 (caffeoyl-CoA reductase CarC) + 1 * 28200 (electron transfer flavoprotein beta subunit CarD), SDS-PAGE) [Acetobacterium woodii]; 41400 Da (1 * 42500 (electron transfer flavoprotein alpha subunit CarE) + 1 * 41400 (caffeoyl-CoA reductase CarC) + 1 * 28200 (electron transfer flavoprotein beta subunit CarD), SDS-PAGE) [Acetobacterium woodii]; 42500 Da (1 * 42500 (electron transfer flavoprotein alpha subunit CarE) + 1 * 41400 (caffeoyl-CoA reductase CarC) + 1 * 28200 (electron transfer flavoprotein beta subunit CarD), SDS-PAGE) [Acetobacterium woodii]; 350000 Da (caffeoyl-CoA reductase and the electron transfer flavoprotein CarDE form a stable complex) [Acetobacterium woodii]
pH optimum: 7.5 (caffeoyl-CoA-dependent methyl viologen oxidation assay) [Acetobacterium woodii]
pH range: 6-9 (pH 6.0: about 30% of maximal activity, pH 9.0: about 30% of maximal activity) [Acetobacterium woodii]
Temperature optimum: 30 °C (caffeoyl-CoA-dependent methyl viologen oxidation assay) [Acetobacterium woodii]
Names used: caffeoyl-CoA reductase-Etf complex [Acetobacterium woodii]; electron-bifurcating caffeoyl-CoA reductase [Acetobacterium woodii]; hydrocaffeoyl-CoA:NAD+, ferredoxin oxidoreductase [Acetobacterium woodii]